Network: AREG-overexpression to RAS-ERK signaling pathway
KEGG network element N00280, Homo sapiens
Type: Variant

Definition
AREG* -> EGFR -> GRB2 -> SOS -> RAS -> RAF -> MEK -> ERK

Steps
(1) AREG* activates EGFR.
(2) EGFR activates GRB2.
(3) GRB2 activates SOS (SOS1, SOS2).
(4) SOS activates RAS (HRAS, KRAS, NRAS).
(5) RAS activates RAF (ARAF, BRAF, RAF1).
(6) RAF activates MEK (MAP2K1, MAP2K2).
(7) MEK activates ERK (MAPK1, MAPK3).

Variants
  374v1 (AREG*)  AREG overexpression

Genes
  AREG; amphiregulin (GeneID 374)
  EGFR; epidermal growth factor receptor (GeneID 1956)
  GRB2; growth factor receptor bound protein 2 (GeneID 2885)
  SOS1; SOS Ras/Rac guanine nucleotide exchange factor 1 (GeneID 6654)
  SOS2; SOS Ras/Rho guanine nucleotide exchange factor 2 (GeneID 6655)
  HRAS; HRas proto-oncogene, GTPase (GeneID 3265)
  KRAS; KRAS proto-oncogene, GTPase (GeneID 3845)
  NRAS; NRAS proto-oncogene, GTPase (GeneID 4893)
  ARAF; A-Raf proto-oncogene, serine/threonine kinase (GeneID 369)
  BRAF; B-Raf proto-oncogene, serine/threonine kinase (GeneID 673)
  RAF1; Raf-1 proto-oncogene, serine/threonine kinase (GeneID 5894)
  MAP2K1; mitogen-activated protein kinase kinase 1 (GeneID 5604)
  MAP2K2; mitogen-activated protein kinase kinase 2 (GeneID 5605)
  MAPK1; mitogen-activated protein kinase 1 (GeneID 5594)
  MAPK3; mitogen-activated protein kinase 3 (GeneID 5595)

Network maps
  ERK signaling (nt06210)
  Colorectal cancer (nt06260)

Pathways
  Colorectal cancer (hsa05210)

Diseases
  Colorectal cancer (H00020)

References
  Dasari A and Messersmith WA. New strategies in colorectal cancer: biomarkers of response to epidermal growth factor receptor monoclonal antibodies and potential therapeutic targets in phosphoinositide 3-kinase and mitogen-activated protein kinase pathways. Clin Cancer Res 16:3811-8 (2010) doi:10.1158/1078-0432.CCR-09-2283
  Hutchinson RA et al. Epidermal growth factor receptor immunohistochemistry: new opportunities in metastatic colorectal cancer. J Transl Med 13:217 (2015) doi:10.1186/s12967-015-0531-z
  Yarom N and Jonker DJ. The role of the epidermal growth factor receptor in the mechanism and treatment of colorectal cancer. Discov Med 11:95-105 (2011)
